aumolertinib
Homo sapiens, Comparative Toxicogenomics Database, MeSH C000718108

Aumolertinib results in decreased phosphorylation of protein:
- AKT1, EGFR, MAPK1, MAPK3 (PMID 34219533)

Aumolertinib results in increased cleavage of protein:
- CASP3, PARP1 (PMID 34219533)

Aumolertinib results in increased lipidation of protein:
- MAP1LC3B (PMID 34219533)

Aumolertinib results in decreased expression of protein:
- SQSTM1 (PMID 34219533)

Interactions in context:
- ATG5 protein affects the reaction [aumolertinib results in increased cleavage of CASP3 protein] (PMID 34219533)
- ATG5 protein affects the reaction [aumolertinib results in increased lipidation of MAP1LC3B protein] (PMID 34219533)
- [Chloroquine co-treated with aumolertinib] results in increased cleavage of CASP3 protein (PMID 34219533)
- Acetylcysteine inhibits the reaction [aumolertinib results in increased lipidation of MAP1LC3B protein] (PMID 34219533)
- [Chloroquine co-treated with aumolertinib] results in increased lipidation of MAP1LC3B protein (PMID 34219533)
- Acetylcysteine inhibits the reaction [aumolertinib results in decreased expression of SQSTM1 protein] (PMID 34219533)

Effects on cell and tissue processes:
- Acetylcysteine inhibits the reaction [aumolertinib results in increased apoptotic process], in Lung, Cell Line, Tumor (PMID 34219533)
- ATG5 protein affects the reaction [aumolertinib results in increased apoptotic process], in Lung, Cell Line, Tumor (PMID 34219533)
- aumolertinib results in increased apoptotic process, in Lung, Cell Line, Tumor (PMID 34219533)
- Chloroquine promotes the reaction [aumolertinib results in increased apoptotic process], in Lung, Cell Line, Tumor (PMID 34219533)
- [aumolertinib affects autophagosome assembly] which results in increased autolysosome, in Lung, Cell Line, Tumor (PMID 34219533)
- Chloroquine promotes the reaction [[aumolertinib affects autophagosome assembly] which results in increased autolysosome], in Lung, Cell Line, Tumor (PMID 34219533)
- [aumolertinib affects autophagosome assembly] which results in increased autophagosome, in Lung, Cell Line, Tumor (PMID 34219533)
- Chloroquine promotes the reaction [[aumolertinib affects autophagosome assembly] which results in increased autophagosome], in Lung, Cell Line, Tumor (PMID 34219533)
- aumolertinib affects autophagosome assembly, in Lung, Cell Line, Tumor (PMID 34219533)
- aumolertinib results in decreased cell population proliferation, in Lung, Cell Line, Tumor (PMID 34219533)
- Acetylcysteine inhibits the reaction [aumolertinib results in decreased cellular metabolic process], in Lung, Cell Line, Tumor (PMID 34219533)
- aumolertinib results in decreased cellular metabolic process, in A549 Cells (PMID 34219533)
- aumolertinib results in decreased cellular metabolic process, in Lung, Cell Line, Tumor (PMID 34219533)
- benzyloxycarbonylvalyl-alanyl-aspartyl fluoromethyl ketone inhibits the reaction [aumolertinib results in decreased cellular metabolic process], in Lung, Cell Line, Tumor (PMID 34219533)
- [Chloroquine co-treated with aumolertinib] results in decreased cellular metabolic process, in Lung, Cell Line, Tumor (PMID 34219533)
- [aumolertinib affects regulation of mitochondrial membrane potential] which results in increased membrane depolarization, in Lung, Cell Line, Tumor, Mitochondria (PMID 34219533)
- aumolertinib results in increased membrane depolarization, in Lung, Cell Line, Tumor, Mitochondria (PMID 34219533)
- Acetylcysteine inhibits the reaction [[aumolertinib results in increased reactive oxygen species metabolic process] which results in increased abundance of Reactive Oxygen Species], in Lung, Cell Line, Tumor, Mitochondria (PMID 34219533)
- aumolertinib results in increased reactive oxygen species metabolic process, in Lung, Cell Line, Tumor, Mitochondria (PMID 34219533)
- [aumolertinib results in increased reactive oxygen species metabolic process] which results in increased abundance of Reactive Oxygen Species, in Lung, Cell Line, Tumor, Mitochondria (PMID 34219533)
- aumolertinib affects regulation of mitochondrial membrane potential, in Lung, Cell Line, Tumor, Mitochondria (PMID 34219533)
- Acetylcysteine inhibits the reaction [aumolertinib results in increased vacuole organization], in Lung, Cell Line, Tumor, Cytoplasm (PMID 34219533)
- aumolertinib results in increased vacuole organization, in Lung, Cell Line, Tumor, Cytoplasm (PMID 34219533)
